CG30008, CG30008 gene product from transcript CG30008-RA (Drosophila melanogaster)
============================================================

Lipid-related gene in the LIPID MAPS Proteome Database (LMP008918). Gene ID 246388. UniProt Q8SXD1.

Synonyms: ['anon-WO0140519.246', 'CG12138', 'Dmel\CG30008']
Map Location: 46C2-46C2
Catalytic Activity: A very-long-chain acyl-CoA + malonyl-CoA = CoA + a very-long-chain 3-oxoacyl-CoA + CO(2).
Similarity: Belongs to the ELO family.
GO function: fatty acid elongase activity (ISS)
GO process: fatty acid elongation (ISS)
GO component: integral component of membrane (IEA)
Domains: ELO family